Pathway: pentose phosphate pathway
Organism: Lachnoclostridium phytofermentans (strain ATCC 700394 / DSM 18823 / ISDg) (Clostridium phytofermentans)

Class: Carbohydrate degradation

Sub-pathway: D-glyceraldehyde 3-phosphate and beta-D-fructose 6-phosphate from D-ribose 5-phosphate and D-xylulose 5-phosphate (non-oxidative stage)
Step 2 of 3: Transaldolase, gene tal (Cphy_0013), UniProt A9KPQ3, EC 2.2.1.2
  D-sedoheptulose 7-phosphate + D-glyceraldehyde 3-phosphate = D-erythrose 4-phosphate + beta-D-fructose 6-phosphate [RHEA:17053]
  Location: Cytoplasm
  Evidence for the pathway: by sequence model
